4-aminobutanoate degradation II (MetaCyc pathway)

2 reactions in ModelSEED biochemistry, ordered through shared intermediates.

1. 2-Oxoglutarate + GABA <=> L-Glutamate + 4-Oxobutanoate
  4-aminobutanoate:2-oxoglutarate aminotransferase, rxn01204; EC 2.6.1.19; dG'0 1.6 +/- 0.6 kcal/mol (openTECR)
2. H2O + NADP + 4-Oxobutanoate => NADPH + Succinate + 2 H+
  Succinate-semialdehyde:NADP+ oxidoreductase, rxn00509; EC 1.2.1.16, 1.2.1.79; dG'0 -8.0 +/- 0.7 kcal/mol (eQuilibrator)

Classes: 4-Aminobutanoate Degradation; L-arginine Degradation; Nicotine Degradation; Degradation/Utilization/Assimilation-Other; Amine and Polyamine Degradation; Proteinogenic Amino Acid Degradation; Amino Acid Degradation; Generation of Precursor Metabolite and Energy; Degradation/Utilization/Assimilation

Contained in: superpathway of 4-aminobutanoate degradation; 4-aminobutanoate degradation III; superpathway of L-arginine, putrescine, and 4-aminobutanoate degradation; superpathway of L-arginine and L-ornithine degradation; nicotine degradation I (pyridine pathway)